A lipid-related gene of Macaca mulatta (LIPID MAPS Proteome Database).

Similarity: Belongs to the carnitine/choline acetyltransferase family.
KEGG pathways: Adipocytokine signaling pathway; AMPK signaling pathway; Fatty acid degradation; Fatty acid metabolism; PPAR signaling pathway
GO function: carnitine O-palmitoyltransferase activity (IEA)
GO process: carnitine metabolic process (IEA); epithelial cell differentiation (IEA); long-chain fatty acid metabolic process (IEA)
GO component: mitochondrial inner membrane (IEA)
Domains: Acyltransferase ChoActase/COT/CPT

The entry described above is CPT1A, carnitine palmitoyltransferase 1A (liver) (Macaca mulatta).